Curated chemical-gene interactions, Comparative Toxicogenomics Database
Organism: Bos taurus

Effects on cell and tissue processes:
- [bisphenol A affects C-5 methylation of cytosine] which results in decreased abundance of the compound, in Granulosa Cells (PMID 38033863)
- MIR21 affects the reaction [[bisphenol A affects C-5 methylation of cytosine] which results in decreased abundance of the compound], in Granulosa Cells (PMID 38033863)

Compound: 5-Methylcytosine (MeSH D044503)
